Potassium channel toxin alpha-KTx 6.13 (UniProt P84094, HMDBP12437); also called Spinoxin

Organism: Heterometrus spinifer
Specific function: Antagonist of Kv1/KCNA potassium channels (Ref.1, Ref.2). Shows a weak interaction with muscle-type nicotinic acetylcholine receptors (nAChR), since it inhibits alpha-bungarotoxin binding to both muscle-type nAChR from T.californica (IC(50)=490 nM) (PubMed:31276191). This suggests it probably weakly inhibits nAChR (PubMed:31276191).
Domains: Toxin_2 (PF00451)

Associated metabolites
alpha-Bungarotoxin

Gene Ontology
Biological process: pathogenesis
Cellular component: extracellular region
Molecular function: toxin activity; ion channel inhibitor activity

References
PMID 31276191, PMID 18687312